Causal activity model. Organism: Homo sapiens.

1. receptor ligand activity, enabled by POMC [PMID 8463333]
   input: MC1R [PMID 8463333]
   occurs in: extracellular region [PMID 8463333]
   part of: adenylate cyclase-activating G protein-coupled receptor signaling pathway (part of positive regulation of melanin biosynthetic process) [PMID 8463333]
   directly positively regulates (+) step 2 (MC1R melanocyte-stimulating hormone receptor activity) [PMID 8463333]

2. melanocyte-stimulating hormone receptor activity, enabled by MC1R [PMID 8463333]
   input: GNAS [PMID 8463333]
   occurs in: plasma membrane (part of melanocyte) [PMID 31097585]
   part of: adenylate cyclase-activating G protein-coupled receptor signaling pathway (part of positive regulation of melanin biosynthetic process) [PMID 8463333]
   directly positively regulates (+) step 3 (GNAS G protein activity) [PMID 8463333]

3. G protein activity, enabled by GNAS [PMID 17110384]
   occurs in: cytoplasmic side of plasma membrane [PMID 12135370]
   part of: adenylate cyclase-activating G protein-coupled receptor signaling pathway [PMID 17110384]
   directly positively regulates (+) step 4 (ADCY6 adenylate cyclase activity) [PMID 17110384]

4. adenylate cyclase activity, enabled by ADCY6 [PMID 17916776, PMID 23842570]
   output: 3',5'-cyclic AMP [PMID 17916776, PMID 23842570]
   part of: adenylate cyclase-activating G protein-coupled receptor signaling pathway [PMID 17110384]

Gene products: ADCY6, GNAS, MC1R, POMC

Model: Signaling by gamma-MSH mediated by MC1R receptor via G-alpha-s (activatory)_Melanogenesis (Human)
Replace POMC with PRO_0000024967